A compound

[Properties]
  Formula: C34H48O8
  Exact mass: 584.3349
  Mol weight: 584.74

[Reactions]
  5-Oxoavermectin ''1a'' aglycone + NADPH + H+ <=> this compound + NADP+ (R06473)
  this compound + S-Adenosyl-L-methionine <=> Avermectin A1a aglycone + S-Adenosyl-L-homocysteine (R06477, EC 2.1.1.-)
  this compound + dTDP-L-oleandrose <=> Avermectin B1a monosaccharide + dTDP (R06488, EC 2.4.1.-)

[Pathways]
  Biosynthesis of 12-, 14- and 16-membered macrolides (map00522)
  Metabolic pathways (map01100)
  Biosynthesis of secondary metabolites (map01110)

[Modules]
  Avermectin biosynthesis, 2-methylbutanoyl-CoA/isobutyryl-CoA => 6,8a-Seco-6,8a-deoxy-5-oxoavermectin 1a/1b aglycone => avermectin A1a/B1a/A1b/B1b (M00777)

[Classification]
  Lipids > PK  Polyketides > PK04 Macrolides and lactone polyketides

Name of this compound: Avermectin B1a aglycone
KEGG compound C11979

[Cross-references]
  PubChem: 14140
  ChEBI: 29535
  J-GLOBAL: J2.778.789D
